Reaction: D-Glutamine <-> D-Glutamyl-peptide (SABIO-RK)
Pathways: D-Glutamine and D-Glutamate metabolism
KEGG Reaction: R02959